Pathway figure: Targeting PI3K/Akt/mTOR Pathway by Different Flavonoids: A Cancer Chemopreventive Approach
Paper: Targeting PI3K/Akt/mTOR Pathway by Different Flavonoids: A Cancer Chemopreventive Approach. Torki A. Zughaibi, et al. Int J Mol Sci. 2021 Nov;22(22):12455. PMC8621356, F3
Text mining of the figure suggests these Homo sapiens genes: IRS1, RHEB, PTEN, PDK2, MTOR, TSC2, TSC1, EIF4E, PDK1
Text mining of the figure suggests these Mus musculus genes: Irs1, Rheb, Pten, Pdk2, Mtor, Tsc2, Tsc1, Eif4e, Pdk1

Caption: mTOR signaling cascade; IGF-1, insulin-like growth factor 1; EGF, epidermal growth factor; TGF, transforming growth factor; VEGF, vascular endothelial growth factor; PIP2, phosphatidylinositol 4, 5-bisphosphate; PDK1, 3-phosphoinositide-dependent kinase 1; TSC1/2, tuberous sclerosis complex 1/2; mTOR, mammalian target of rapamycin; PI3K, phosphatidylinositol 3-kinase; eIF4E, eukaryotic translation initiation factor 4E; PTEN, phosphatase and tensin homolog deleted on chromosome 10; IRS1, insulin receptor substrate 1; 4EBP1, eukaryotic translation initiation factor 4E-binding protein 1; p70S6K1, p70 ribosomal S6 kinase 1; Rheb GDP, Ras homolog enriched in brain GDP; Rheb GTP, Ras homolog enriched in brain GTP.
